S-[(E)-N-hydroxy(indol-3-yl)acetimidoyl]-L-glutathione gamma-glutamylhydrolase
KEGG reaction R11793

Equation:
S-[(E)-N-Hydroxy(indol-3-yl)acetimidoyl]-L-glutathione + H2O <=> (E)-1-(L-Cysteinylglycine-S-yl)-N-hydroxy-2-(1H-indol-3-yl)ethane-1-imine + L-Glutamate

Compounds:
- H2O (C00001, H2O)
- L-Glutamate (C00025, C5H9NO4)
- S-[(E)-N-Hydroxy(indol-3-yl)acetimidoyl]-L-glutathione (C21620, C20H25N5O7S)
- (E)-1-(L-Cysteinylglycine-S-yl)-N-hydroxy-2-(1H-indol-3-yl)ethane-1-imine (C21663, C15H18N4O4S)

Substrate-product pairs:
- S-[(E)-N-Hydroxy(indol-3-yl)acetimidoyl]-L-glutathione / (E)-1-(L-Cysteinylglycine-S-yl)-N-hydroxy-2-(1H-indol-3-yl)ethane-1-imine (RC00064)
- L-Glutamate / S-[(E)-N-Hydroxy(indol-3-yl)acetimidoyl]-L-glutathione (RC00090)

Enzymes:
- glucosinolate gamma-glutamyl hydrolase (EC 3.4.19.16)

Orthologs:
- glucosinolate gamma-glutamyl hydrolase (GGP, K22314): Arabidopsis AT2G23960, AT2G23970, GGP1, AT4G30540, GGP3

Cross-references:
- RHEA: 52767
